MNXR133912: methylamine dehydrogenase (amicyanin)

Reaction: Reduced acceptor + imidazole-4-acetaldehyde + NH4(+) = histamine + Acceptor + H2O
Not balanced or not checked.
Compounds:
- Reduced acceptor (MNXM1102420; sabiorkM:3063)
- imidazole-4-acetaldehyde (MNXM1745; chebi:27398), C5H6N2O, charge 0, SMILES O=CCC1=CNC=N1
- NH4(+) (MNXM729302; chebi:28938), H4N, charge 1, SMILES [H][N+]([H])([H])[H]
- histamine (MNXM635; chebi:58432), C5H10N3, charge 1, SMILES [NH3+]CCC1=CNC=N1
- Acceptor (MNXM8975; keggC:C00028)
- H2O (WATER; mnx:WATER), H2O, charge 0, SMILES [H]O[H]
EC numbers: 1.4.9.1 (methylamine dehydrogenase (amicyanin))

The same reaction in each source database:
- SABIO-RK 9688: H2O + Acceptor + Histamine = NH3 + Reduced acceptor + Imidazole-4-acetaldehyde
